# GlnR regulon

Organism: Lactobacillus brevis ATCC 367
Source: RegPrecise 3
Regulator type: Transcription factor
Regulation mode: repressor
Size: 7 genes in 3 operons
Method: comparative genomics reconstruction; positions are relative to the first gene's start codon

Regulated operons:
- nrgA. Sites: ATGTCATAAAAATTAACAT at -177 (score 5.3); GTGTTAGAATTCCTAACAT at -42 (score 6). Genes: nrgA (LVIS_0844): Ammonium transporter.
- glnR-glnA. Site: ATGTCAGAAAACCTAACAT at -82 (score 6.3). Genes: glnR (LVIS_0991): Nitrogen metabolism transcriptional regulator, MerR family; glnA (LVIS_0990): Glutamine synthetase type I (EC 6.3.1.2).
- gluQ-gluH-gluM-gluP. Site: GTGTTAGAATTTATAACAT at -260 (score 5.7). Genes: gluQ (LVIS_1775): Glutamate ABC transporter, ATP-binding protein; gluH (LVIS_1774): Glutamate ABC transporter, substrate-binding protein; gluM (LVIS_1773): Glutamate ABC transporter, permease protein 1; gluP (LVIS_1772): Glutamate ABC transporter, permease protein 2.

Biological process: Nitrogen assimilation
Effector: Phosphorylated NtrB, signal histidine kinase
Regulator family: MerR
Regulator locus tag: LVIS_0991
Regulog: GlnR - Lactobacillaceae
